Infergen Stimulated Macrophages Restrict Mycobacterium tuberculosis Growth by Autophagy and Release of Nitric Oxide
Infergen Stimulated Macrophages Restrict Mycobacterium tuberculosis Growth by Autophagy and Release of Nitric Oxide. Susanta Pahari, et al. Sci Rep. 2016;6:39492. PMC5175149, F7

It has been reported that IFG binds to IFNAR-2 and activates the tyrosine kinase Jak-1 and Tyk-2. Jak-1 induces and stimulates the phosphorylation of STAT-3 [pSTAT-3]. We investigated the role of IFG mediated signaling mechanism in activating macrophages to restrict the intracellular growth of Mtb. [1] The phosphorylation of STAT-3 is induced by Jak-1. [2] Subsequently, Akt is activated through STAT-3 along with PI3K. [3,4] This signaling translocates NF-κB into the nucleus and upregulates the IL-6 secretion, which receives a feed-back mechanism through pSTAT-3, Akt and therefore induces autophagy. Thus, ensuring the activation and survival of the Mtb infected macrophages. [5] The induction of autophagy in the Mtb infected macrophages directly involved in the killing of Mtb. [6] We propose that pSTAT-3 binds to the promoter sequence of INOS gene to produce ions in the cytosol that generates NO, a potent antimicrobial agent that may ultimately restrict the growth of Mtb. The data were validated by blocking the Akt-PI3K, iNOS and autophagy with their respective inhibitors to establish the role of autophagy in restricting the growth of Mtb by IFG stimulated macrophages. [7] Blocking of the Akt-PI3K, iNOS (NM), autophagy (3MA|CQ) with their specific inhibitors and therefore substantial reduction in the secretion of NO and autophagy, as well as increase in the survival of Mtb signifies that autophagy is directly involved in the killing of Mtb. Signifying that the function of iNOS and autophagy are interlinked. Overall, this mechanism illustrates that IFG plays a key role in controlling the survival of Mtb inside macrophages.

Possible Homo sapiens genes, matched automatically to the figure's text: JAK1, TYK2, STAT3, SAMD9L, IFNAR1, IFNAR2
